MNXR112420: R08929

Reaction: dTDP-2,6-dideoxy-D-kanosamine = dTDP-D-angolosamine
Not balanced or not checked.
Compounds:
- dTDP-2,6-dideoxy-D-kanosamine (MNXM11445; chebi:81459), C16H27N3O13P2, charge 0, SMILES CC1=CN([C@H]2C[C@H](O)[C@@H](COP(=O)(O)OP(=O)(O)O[C@@H]3C[C@@H](N)[C@H](O)[C@@H](C)O3)O2)C(=O)NC1=O
- dTDP-D-angolosamine (MNXM17436; chebi:81460), C18H31N3O13P2, charge 0, SMILES CC1=CN([C@H]2C[C@H](O)[C@@H](COP(=O)(O)OP(=O)(O)O[C@@H]3C[C@@H](N(C)C)[C@H](O)[C@@H](C)O3)O2)C(=O)NC1=O

The same reaction in each source database:
- KEGG R08929: dTDP-2,6-dideoxy-D-kanosamine <=> dTDP-D-angolosamine
- ModelSEED rxn15870 (R08929): dTDP-2,6-dideoxy-D-kanosamine = dTDP-D-angolosamine
